# PLA2G2C, phospholipase A2, group IIC (Homo sapiens)

Lipid-related gene in the LIPID MAPS Proteome Database (LMP000961). Gene ID 391013. UniProt J3KMZ3.

Synonyms: -
Map Location: 1p36.12
Catalytic Activity: Phosphatidylcholine + H(2)O = 1- acylglycerophosphocholine + a carboxylate.
Cofactor: Note=Binds 1 calcium ion per subunit. ;
Similarity: Belongs to the phospholipase A2 family.
Subcellular Location: Secreted .
KEGG pathways: Fat digestion and absorption; Pancreatic secretion; Ras signaling pathway; Vascular smooth muscle contraction
GO function: calcium-dependent phospholipase A2 activity (IEA); calcium ion binding (IEA)
GO process: lipid catabolic process (IEA); phospholipid metabolic process (IEA)
GO component: extracellular region (IEA)
Domains: Phospholipase A2; Phospholipase A2 domain; Phospholipase A2, active site